Epidermal growth factor receptor (EGFR) signaling upon disrupted N-glycosylation
Aberrations in the glycosylation of receptor tyrosine kinases: A focus on lung adenocarcinoma. Anna M. Dmitrieva, et al. Cytojournal. 2025;22(NA). PMC12289112, F2

Epidermal growth factor receptor (EGFR) signaling upon disrupted N-glycosylation. EGFR dimerization and downstream signaling occur upon proper glycosylation of EGFR and ligand binding. This leads to EGFR pathway activation through Rat sarcoma (Ras), V-Raf Murine Sarcoma Viral Oncogene Homolog B (B-RAF), mitogen-activated extracellular signal-regulated kinase 1/2 (MEK1/2), and extracellular signal-related kinase 1/2 (ERK1/2) activation resulting in cell proliferation, growth, and cell survival. Disruption of EGFR N-glycosylation enables ligand-independent dimerization and activation. P: Phospho; GTP: Guanosine triphosphate. Created in BioRender. Meder, L. (2025) https://BioRender.com/8rqpbva

Automatic matches of the figure's words to Homo sapiens gene names (unchecked): EGFR, MTG1, KRAS, HRAS, NRAS, BRAF, MAP2K2, MAP2K1, MAPK1, MAPK3
